RPL23: innate immunity interactions
Curated in InnateDB. Organism: Homo sapiens.

- APP interacts with RPL23 (physical association). protein array, PMID 21832049
- EED interacts with RPL23 (physical association). anti bait coimmunoprecipitation, epithelial cell, prostate gland, PMID 24457600; affinity chromatography technology, PMID 24457600